A KEGG ortholog group

Functional classification
  KEGG Orthology (KO) > Brite Hierarchies > Protein families: metabolism > Peptidases and inhibitors
  KEGG Orthology (KO) > Brite Hierarchies > Protein families: genetic information processing > Chaperones and folding catalysts
  Peptidases and inhibitors > Serine peptidases > Family S8: subtilisin family
  Chaperones and folding catalysts > Intramolecular chaperones > Subtilisin family

Name of this ortholog: major intracellular serine protease
KEGG ortholog K13275
Symbol: isp
EC: 3.4.21.-

Genes in model organisms
  Bacillus subtilis subsp. subtilis 168: ispA

Cross-references
  COG: COG1404

References
  Koide Y et al. Cloning and sequencing of the major intracellular serine protease gene of Bacillus subtilis. J Bacteriol 167:110-6 (1986) PMID:3087947
